Organism: Rattus norvegicus
Source: CORUM 5.0

Subunits:
Nptx1
Nptx2
Nptxr
Rcn2

Complex: Pentraxin complex